Pathway: putrescine biosynthesis via agmatine pathway
Organism: Mycoplasma capricolum subsp. capricolum (strain California kid / ATCC 27343 / NCTC 10154)

Class: Amine and polyamine biosynthesis

Sub-pathway: putrescine from N-carbamoylputrescine (transferase route)
Step 1 of 1: Putrescine carbamoyltransferase, gene ptcA (MCAP_0654), UniProt Q2SRJ4, EC 2.1.3.6
  carbamoyl phosphate + putrescine = N-carbamoylputrescine + phosphate + H(+) [RHEA:21936]
  Location: Cytoplasm
  Function: Catalyzes the phosphorolysis of N-carbamoylputrescine to form carbamoyl phosphate and putrescine. Is involved in the degradation pathway of the polyamine agmatine.
  Evidence for the pathway: by sequence model
